AR-KDM1A-KDM4C complex
Homo sapiens, CORUM

Assembly of ligand-bound androgen receptor and KDM4C (JMJD2C) on androgen receptor-target genes results in demethylation of trimethyl H3K9 and in stimulation of androgen receptor-dependent transcription. KDM4C and KDM1A (LSD1) interact and both demethylases cooperatively stimulate androgen receptor-dependent gene transcription.

Synonyms: AR-LSD1-JMJD2C complex
Functions: nucleus; histone H3K4 demethylase activity; histone H3K9 demethylase activity; response to testosterone; positive regulation of DNA-templated transcription; cellular response to steroid hormone stimulus
Drugs: Using ChIP and reporter gene experiments in LNCaP cells, it was shown that (the non-FDA approved drug) Metribolone (R1881) increases formation and transcription activity of the AR-KDM1A-KDM4C complex (PMID: 17277772).
Cell line: prostate cells; prostate carcinoma cells
Purification: coimmunoprecipitation; chromatin immunoprecipitation assay; tandem affinity purification; immunohistochemistry
Reference: PMID 17277772

Subunits (3):
- KDM1A (lysine demethylase 1A): Lysine-specific histone demethylase 1A
- AR (androgen receptor): Androgen receptor
- KDM4C (lysine demethylase 4C): Lysine-specific demethylase 4C
